microRNA: hsa-miR-4460
Species: Homo sapiens
Database: miRTarBase
Content: experimentally tested microRNA to target interactions; genes are those of the organism named

Weak evidence from HITS-CLIP, PMID 19536157 (3):
ZDHHC21, SCOC, GTF2A1

Weak evidence from HITS-CLIP, PMID 23313552 (1):
DST

Weak evidence from HITS-CLIP, PMID 23824327 (4):
ZNF621, LMAN1, PPIE, MCM8

Weak evidence from HITS-CLIP, PMID 27418678 (1):
- HOXD12 (homeobox D12)

Weak evidence from PAR-CLIP, PMID 20371350 (2):
HMGB1 ZXDA

Weak evidence from PAR-CLIP, PMID 21572407 (5):
- VEZF1 (vascular endothelial zinc finger 1)
- ZCCHC2 (zinc finger CCHC-type containing 2)
- TM7SF3 (transmembrane 7 superfamily member 3)
- TSPAN12 (tetraspanin 12)
- YOD1 (YOD1 deubiquitinase)

Weak evidence from PAR-CLIP, PMID 22012620 (7):
- CNKSR2 (connector enhancer of kinase suppressor of Ras 2)
- PLEKHA8 (pleckstrin homology domain containing A8)
- DDHD2 (DDHD domain containing 2)
- RNF149 (ring finger protein 149)
- TIGD2 (tigger transposable element derived 2)
- MED13 (mediator complex subunit 13)
- CAPN1 (calpain 1)

Weak evidence from PAR-CLIP, PMID 22291592 (1):
DYRK1B

Weak evidence from PAR-CLIP, PMID 23446348 (7):
SEPTIN2, TMED4, TIMELESS, NDUFA12, C3orf62, MYPN, SYNPO2L

Weak evidence from PAR-CLIP, PMID 23592263 (11):
RAB30, NUFIP2, BCL2L11, IPPK, SMOX, SIX4, CEBPD, RPUSD2, EFHD2, TM9SF3, AIDA

Weak evidence from PAR-CLIP, PMID 24398324 (2):
LYRM2 ZC3H11A

Weak evidence from PAR-CLIP, PMID 26701625 (2):
- GATM (glycine amidinotransferase)
- SIRPA (signal regulatory protein alpha)

Weak evidence from PAR-CLIP, PMID 27292025 (1):
- CD9 (CD9 molecule)
